Network: Mutation-activated FGFR3 to RAS-ERK signaling pathway
KEGG network element N00011, Homo sapiens
Type: Variant

Definition:
FGFR3* -> GRB2 -> SOS -> RAS -> RAF -> MEK -> ERK -> MSK1 -> MYC

Steps:
1) FGFR3* activates GRB2.
2) GRB2 activates SOS (SOS1, SOS2).
3) SOS activates RAS (HRAS, KRAS, NRAS).
4) RAS activates RAF (ARAF, BRAF, RAF1).
5) RAF activates MEK (MAP2K1, MAP2K2).
6) MEK activates ERK (MAPK1, MAPK3).
7) ERK activates MSK1 (RPS6KA5).
8) MSK1 activates MYC.

Variants:
- 2261v1 (FGFR3*)  FGFR3 mutation
- 2261v2 (FGFR3*)  FGFR3 erdafitinib-susceptible variation

Genes:
- FGFR3; fibroblast growth factor receptor 3 (GeneID 2261)
- GRB2; growth factor receptor bound protein 2 (GeneID 2885)
- SOS1; SOS Ras/Rac guanine nucleotide exchange factor 1 (GeneID 6654)
- SOS2; SOS Ras/Rho guanine nucleotide exchange factor 2 (GeneID 6655)
- HRAS; HRas proto-oncogene, GTPase (GeneID 3265)
- KRAS; KRAS proto-oncogene, GTPase (GeneID 3845)
- NRAS; NRAS proto-oncogene, GTPase (GeneID 4893)
- ARAF; A-Raf proto-oncogene, serine/threonine kinase (GeneID 369)
- BRAF; B-Raf proto-oncogene, serine/threonine kinase (GeneID 673)
- RAF1; Raf-1 proto-oncogene, serine/threonine kinase (GeneID 5894)
- MAP2K1; mitogen-activated protein kinase kinase 1 (GeneID 5604)
- MAP2K2; mitogen-activated protein kinase kinase 2 (GeneID 5605)
- MAPK1; mitogen-activated protein kinase 1 (GeneID 5594)
- MAPK3; mitogen-activated protein kinase 3 (GeneID 5595)
- RPS6KA5; ribosomal protein S6 kinase A5 (GeneID 9252)
- MYC; MYC proto-oncogene, bHLH transcription factor (GeneID 4609)

Network maps:
- ERK signaling (nt06210)
- Bladder cancer (nt06265)

Pathways:
- Bladder cancer (hsa05219)

Diseases:
- Bladder cancer (H00022)

References:
- Wu XR. Urothelial tumorigenesis: a tale of divergent pathways. Nat Rev Cancer 5:713-25 (2005) doi:10.1038/nrc1697
- Sugano K and Kakizoe T. Genetic alterations in bladder cancer and their clinical applications in molecular tumor staging. Nat Clin Pract Urol 3:642-52 (2006) doi:10.1038/ncpuro0649
- Wolff EM et al. Mechanisms of Disease: genetic and epigenetic alterations that drive bladder cancer. Nat Clin Pract Urol 2:502-10 (2005) doi:10.1038/ncpuro0318
- Gallo LH et al. Functions of Fibroblast Growth Factor Receptors in cancer defined by novel translocations and mutations. Cytokine Growth Factor Rev 26:425-49 (2015) doi:10.1016/j.cytogfr.2015.03.003
- Nakanishi Y et al. Mechanism of Oncogenic Signal Activation by the Novel Fusion Kinase FGFR3-BAIAP2L1. Mol Cancer Ther 14:704-12 (2015) doi:10.1158/1535-7163.MCT-14-0927-T
